SynGO synapse annotation of Zdhhc2
Organism: Rattus norvegicus
Type: Gene Ontology causal activity model
Rationale: Figure 3: DHHC2 (ZDHHC2) antibody was validated by siRNA DHHC2-knockdown and westernblots. DHHC2 and PSD95 (DLG4) were enriched in PSD biochemical fractions. Confocal imaging showed DHHC2 localized to dendritic puncta and the cell body. Figure 6: TIRFM imaging revealed that more DHHC2 was recruited near the membrane upon Kyn or TTX treatment (Fig. 6, B and C; and Video 4), where PSD-95 localized (Fig. S4 A). This translocation was activity sensitive as it was reversible upon washing out of Kyn (Fig. 6 D). Furthermore, we found that Kyn or TTX steadily induced colocalization of endogenous DHHC2 with PSD-95 over 48 h (Fig. 6, E and F). Figure 7: Activity-sensitive PSD-95 palmitoylation by DHHC2 is necessary for homeostatic increase of AMPARs.. Experimental description: protein sequence validation; "Cloning and plasmid constructions - The rat cDNAs of ... DHHC2 (GenBank/EMBL/DDBJ accession no. AF228917)" GenBank AF228917 --> GenBank AAF43032 --> uniprot BLAST confirms this is accession Q9JKR5 (ZDHC2_RAT)
Gene products: Zdhhc2

Annotated activities:
1. activity of Zdhhc2 [PMID 19596852]
   part of: regulation of postsynaptic neurotransmitter receptor diffusion trapping (occurs in glutamatergic synapse (part of hippocampal formation)) [PMID 19596852]